SMAD2/3 Phosphorylation Motif Mutants in Cancer

Organism: Homo sapiens
Source: Reactome R-HSA-3304356

The conserved phosphorylation motif Ser-Ser-X-Ser at the C-terminus of SMAD2 and SMAD3 is subject to disruptive mutations in cancer. The last two serine residues in this conserved motif, namely Ser465 and Ser467 in SMAD2 and Ser423 and Ser425 in SMAD3, are phosphorylated by the activated TGF beta receptor complex (Macias Silva et al. 1996, Nakao et al. 1997). Once phosphorylated, SMAD2 and SMAD3 form transcriptionally active heterotrimers with SMAD4 (Chacko et al. 2001, Chacko et al. 2004). Phosphorylation motif mutants of SMAD2 and SMAD3 cannot be activated by the TGF-beta receptor complex either because serine residues are substituted with amino acid residues that cannot be phosphorylated or because the phosphorylation motif is deleted from the protein sequence or truncated (Fleming et al. 2013).
Evidence (PubMed): 15350224, 9346966, 8980228, 9311995, 23139211, 11224571

Parent pathway: Loss of Function of SMAD2/3 in Cancer

Steps:

Step 1. Activated TGFBR1 cannot phosphorylate SMAD2 and SMAD3 Phosphorylation Motif Mutants
Failed reaction: it does not take place, and no products form. Normal inputs: TGFB1:p-TGFBR:ZFYVE9:SMAD2/3 Phosphorylation Motif Mutants [early endosome membrane] + 2 ATP [cytosol]
SMAD2 and SMAD3 phosphorylation motif mutants cannot be phosphorylated and activated by the TGF-beta receptor complex (Fleming et al. 2013), in contrast to the wild-type SMAD2 and SMAD3 (Souchelnytskyi et al. 2001).
SMAD2 phosphorylation motif mutant SMAD2 S464*, which lacks the phosphorylation motif, has been annotated as a characterized member of the mutant set (Fleming et al. 2013), while SMAD2 S464L, SMAD S467P and SMAD3 S425C are candidate mutant set members. In addition, the following SMAD2 and SMAD3 truncation mutants that lack various portions of the MH2 domain, including phosphorylation sites, are annotated as candidate loss-of-function mutants:
SMAD2 S296*
SMAD2 S306*
SMAD2 S308*
SMAD2 L315*
SMAD2 R321*
SMAD2 W422*
SMAD2 R427*
SMAD2 Q429*
SMAD2 E439*
SMAD2 W448*
SMAD2 Q455*
SMAD2 C463*
SMAD3 E246*
SMAD3 Y298*
SMAD3 Q316*
SMAD3 Q322*
SMAD3 W326*
SMAD3 Q358*
SMAD3 R368*
SMAD3 E383*
SMAD3 Y384*
As SMAD2 and SMAD3 phosphorylation motif missense mutants (Fleming et al. 2013) have all the MH2 domain residues involved in ZFYVE9 (SARA)-mediated recruitment of SMAD2/3 to activated TGF-beta receptor complex 1 (TGFBR1) (Wu et al. 2000) intact, it is assumed that SMAD2/3 phosphorylation mutants bind phosphorylated TGFBR1. This has not been experimentally examined. It is likely that at least some of the nonsense SMAD2 and SMAD3 mutants, which lack parts of the MH2 domain, are unable to bind to ZFYVE9.
Where:
  TGFB1:p-TGFBR:ZFYVE9:SMAD2/3 Phosphorylation Motif Mutants = complex of Phospho-TGF-beta I receptor complex, TGFBR2 homodimer, SMAD2/3 Phosphorylation Motif Mutants, ZFYVE9-1, Dimeric TGFB1
  Phospho-TGF-beta I receptor complex = complex of 2 p-TGFBR1
  p-TGFBR1: with O-phospho-L-serine at 165, O-phospho-L-threonine at 185, O-phospho-L-threonine at 186, O-phospho-L-serine at 187, O-phospho-L-serine at 189, O-phospho-L-serine at 191
  TGFBR2 homodimer = complex of 2 TGFBR2
  SMAD2/3 Phosphorylation Motif Mutants = any of SMAD2 Phosphorylation Motif Mutants, SMAD3 Phosphorylation Motif Mutants
  SMAD2 Phosphorylation Motif Mutants = any of SMAD2 S464*, SMAD2 S464L, SMAD2 S467P, SMAD2 C463*, SMAD2 E439*, SMAD2 L315*, SMAD2 Q429*, SMAD2 Q455*, SMAD2 R321*, SMAD2 R427*, SMAD2 S296*, SMAD2 S306*, SMAD2 S308*, SMAD2 W422*, SMAD2 W448*
  SMAD3 Phosphorylation Motif Mutants = any of SMAD3 S425C, SMAD3 S425F, SMAD3 E246*, SMAD3 E383*, SMAD3 Q316*, SMAD3 Q322*, SMAD3 Q358*, SMAD3 R368*, SMAD3 W326*, SMAD3 Y298*, SMAD3 Y384*
  Dimeric TGFB1 = complex of 2 TGFB1
Evidence (PubMed): 11100470, 23139211, 10615055

Genes (6): SMAD2, SMAD3, TGFB1, TGFBR1, TGFBR2, ZFYVE9